Ortholog: fibronectin type III and SPRY domain-containing protein 1
KEGG ortholog K24489
Symbol: FSD1

[Functional classification]
  KEGG Orthology (KO) > Brite Hierarchies > Protein families: signaling and cellular processes > Domain-containing proteins not elsewhere classified
  Domain-containing proteins not elsewhere classified > Fibronectin (FN) domain-containing proteins > Fibronectin type III domain-containing proteins

[Genes in model organisms]
  Homo sapiens (human): FSD1, FSD1L
  Mus musculus (house mouse): Fsd1, Fsd1l
  Rattus norvegicus (rat): Fsd1l
  Danio rerio (zebrafish): fsd1l, fsd1

[References]
  Carim-Todd L et al. Characterization of human FSD1, a novel brain specific gene on chromosome 19 with paralogy to 9q31. Biochim Biophys Acta 1518:200-3 (2001) doi:10.1016/s0167-4781(01)00178-6
